MNXR194051: long-chain fatty acid adenylase/transferase FadD26

Reaction: holo-[(phenol)carboxyphthiodiolenone synthase] (MNXM1090853) + ATP (MNXM3) + docosanoate (MNXM7102) = docosanoyl-[(phenol)carboxyphthiodiolenone synthase] (MNXM1091015) + diphosphate (MNXM11) + AMP (MNXM728294)
Not balanced or not checked.
Compounds:
- holo-[(phenol)carboxyphthiodiolenone synthase] (MNXM1090853; rheaG:14271)
- ATP (MNXM3; chebi:30616), C10H12N5O13P3, charge -4, SMILES NC1=NC=NC2=C1N=CN2[C@@H]1O[C@H](COP(=O)([O-])OP(=O)([O-])OP(=O)([O-])[O-])[C@@H](O)[C@H]1O
- docosanoate (MNXM7102; chebi:23858), C22H43O2, charge -1, SMILES CCCCCCCCCCCCCCCCCCCCCC(=O)[O-]
- docosanoyl-[(phenol)carboxyphthiodiolenone synthase] (MNXM1091015; rheaG:14987)
- diphosphate (MNXM11; chebi:33019), HO7P2, charge -3, SMILES [H]OP(=O)([O-])OP(=O)([O-])[O-]
- AMP (MNXM728294; chebi:456215), C10H12N5O7P, charge -2, SMILES NC1=NC=NC2=C1N=CN2[C@@H]1O[C@H](COP(=O)([O-])[O-])[C@@H](O)[C@H]1O
EC numbers: 6.2.1.59 (long-chain fatty acid adenylase/transferase FadD26)

The same reaction in each source database:
- Rhea 59160: holo-[(phenol)carboxyphthiodiolenone synthase] + docosanoate + ATP = docosanoyl-[(phenol)carboxyphthiodiolenone synthase] + AMP + diphosphate
